MNXR196064: R07915

Reaction: Ternatin C5 (MNXM1371483) = Ternatin A1 (MNXM1372096)
Not balanced or not checked.
Compounds:
- Ternatin C5 (MNXM1371483; seedM:cpd15019), C36H41O25, charge -1, SMILES O=C([O-])CC(=O)OC[C@H]1O[C@@H](OC2=C(C3=CC(O[C@H]4O[C@@H](CO)[C@H](O)[C@@H](O)[C@@H]4O)=C(O)C(O[C@@H]4O[C@H](CO)[C@@H](O)[C@H](O)[C@H]4O)=C3)OC3=CC(O)=CC(=O)C3=C2)[C@H](O)[C@@H](O)[C@@H]1O
- Ternatin A1 (MNXM1372096; seedM:cpd15018), C96H105O53, charge -1, SMILES O=C([O-])CC(=O)OC[C@H]1O[C@@H](OC2=C(C3=CC(O[C@@H]4O[C@H](COC(=O)/C=C/C5=CC=C(O[C@@H]6O[C@H](COC(=O)/C=C/C7=CC=C(O[C@@H]8O[C@H](CO)[C@@H](O)[C@H](O)[C@H]8O)C=C7)[C@@H](O)[C@H](O)[C@H]6O)C=C5)[C@@H](O)[C@H](O)[C@H]4O)=C(O)C(O[C@@H]4O[C@H](COC(=O)/C=C/C5=CC=C(O[C@@H]6O[C@H](COC(=O)/C=C/C7=CC=C(O[C@@H]8O[C@H](CO)[C@@H](O)[C@H](O)[C@H]8O)C=C7)[C@@H](O)[C@H](O)[C@H]6O)C=C5)[C@@H](O)[C@H](O)[C@H]4O)=C3)OC3=CC(O)=CC(=O)C3=C2)[C@H](O)[C@@H](O)[C@@H]1O

The same reaction in each source database:
- ModelSEED rxn07705 (R07915): Ternatin C5 = Ternatin A1
